MNXR206574: reaction in the MetaNetX namespace

Reaction: L-dehydroascorbic acid + 7-hydroxy-E4-neuroprostane + H2O = 7-hydroperoxy-H4-neuroprostane + H(+) + L-ascorbate
Mass and charge balanced.
Compounds:
- L-dehydroascorbic acid (MNXM1108062; chebi:27956), C6H6O6, charge 0, SMILES O=C1O[C@H]([C@@H](O)CO)C(=O)C1=O
- 7-hydroxy-E4-neuroprostane (MNXM1560452; vmhM:CE6454), C22H31O5, charge -1, SMILES CC/C=C/CC=CC[C@H]1C(O)CC(=O)[C@H]1C=C[C@@H](O)C/C=C\CCC(=O)[O-]
- H2O (WATER; mnx:WATER), H2O, charge 0, SMILES [H]O[H]
- 7-hydroperoxy-H4-neuroprostane (MNXM1560445; vmhM:CE6445), C22H31O6, charge -1, SMILES CC/C=C/CC=CC[C@H]1C2CC(OO2)[C@H]1C=C[C@H](C/C=C/CCC(=O)[O-])OO
- H(+) (MNXM1; mnx:PROTON), H, charge 1, SMILES [H+]
- L-ascorbate (MNXM727871; chebi:38290), C6H7O6, charge -1, SMILES O=C1O[C@H]([C@@H](O)CO)C([O-])=C1O

The same reaction in each source database:
- VMH RE2866C: h + L-ascorbate + 7-hydroperoxy-H4-neuroprostane => Water + dehydroascorbide(1-) + 7-hydroxy-E4-neuroprostane
